A KEGG reference pathway (all organisms)

Interactions and regulation
* Key: -> activation, -| inhibition, => induced expression, =| repressed expression, --- binding, -+- dissociation, ..> indirect effect, -/- lost interaction, ... state change.
* IGH -> the complex of C1S + C1QA/C1QB/C1QG + C1R
* the complex of C1S + C1QA/C1QB/C1QG + C1R -> the complex of C4 + C2
* the complex of C4 + C2 -> C3
* CD80/CD86 -> CD28
* MHC2 -> TRAV/TRBV
* TNFSF5 -> TNFRSF5
* IGH -> FCGR1A/FCGR2A/FCGR3

Orthologs on the map
* cathepsin G (CTSG, K01319) [EC 3.4.21.20]: human CTSG
* leukocyte elastase (ELANE, K01327) [EC 3.4.21.37]: human ELANE
* complement component 1, r subcomponent (C1R, K01330) [EC 3.4.21.41]: human C1R
* complement component 1, s subcomponent (C1S, K01331) [EC 3.4.21.42]: human C1S
* complement component 2 (C2, K01332) [EC 3.4.21.43]: human C2
* tumor necrosis factor superfamily, member 2 (TNF, TNFA, K03156): human TNF
* tumor necrosis factor receptor superfamily member 5 (TNFRSF5, CD40, K03160): human CD40
* tumor necrosis factor ligand superfamily member 5 (TNFSF5, CD40L, K03161): human CD40LG
* complement C1q subcomponent subunit A (C1QA, K03986): human C1QA
* complement C1q subcomponent subunit B (C1QB, K03987): human C1QB
* complement C1q subcomponent subunit C (C1QG, K03988): human C1QC
* complement component 4 (C4, K03989): human C4B_2, C4A_2, C4A, C4B
* complement component 3 (C3, K03990): human C3
* complement component 5 (C5, K03994): human C5
* complement component 6 (C6, K03995): human C6
* complement component 7 (C7, K03996): human C7
* complement component 8 subunit alpha (C8A, K03997): human C8A
* complement component 8 subunit beta (C8B, K03998): human C8B
* complement component 8 subunit gamma (C8G, K03999): human C8G
* complement component 9 (C9, K04000): human C9
* interferon gamma (IFNG, K04687): human IFNG
* glutamate receptor ionotropic, NMDA 2A (GRIN2A, K05209): human GRIN2A
* glutamate receptor ionotropic, NMDA 2B (GRIN2B, K05210): human GRIN2B
* CD80 antigen (CD80, K05412): human CD80
* CD86 antigen (CD86, K05413): human CD86
* interleukin 10 (IL10, CSIF, K05443): human IL10
* actinin alpha 1/4 (ACTN1_4, K05699): human ACTN4, ACTN1, ACTN2, ACTN3
* low affinity immunoglobulin gamma Fc receptor III (FCGR3, CD16, K06463): human FCGR3B, FCGR3A
* CD28 antigen (CD28, K06470): human CD28
* low affinity immunoglobulin gamma Fc receptor II-a (FCGR2A, CD32, K06472): human FCGR2A
* high affinity immunoglobulin gamma Fc receptor I (FCGR1A, CD64, K06498): human FCGR1A
* MHC class II antigen (MHC2, K06752): human 100507709, 100507714, 100509457, 101060835, HLA-DMA, HLA-DMB, HLA-DOA, HLA-DOB, HLA-DPA1, HLA-DPB1, HLA-DQA1, HLA-DQA2, HLA-DQB1, HLA-DQB2, HLA-DRA, HLA-DRB1, HLA-DRB3, HLA-DRB4, HLA-DRB5
* immunoglobulin heavy chain (IGH, K06856): human IGH
* tripartite motif-containing protein 21 (TRIM21, SSA1, K10651) [EC 2.3.2.27]: human TRIM21
* T cell receptor alpha chain V region (TRAV, K10784)
* T-cell receptor beta chain V region (TRBV, K10785)
* small nuclear ribonucleoprotein B and B' (SNRPB, SMB, K11086): human SNRPB; budding yeast SMB1
* small nuclear ribonucleoprotein D1 (SNRPD1, SMD1, K11087): human SNRPD1; budding yeast SMD1
* small nuclear ribonucleoprotein D3 (SNRPD3, SMD3, K11088): human SNRPD3; budding yeast SMD3
* 60 kDa SS-A/Ro ribonucleoprotein (TROVE2, SSA2, K11089): human RO60
* lupus La protein (LA, SSB, K11090): human SSB; budding yeast LHP1
* histone H2A (H2A, K11251): human H2AL3, H2AC1, H2AC8, H2AC7, H2AX, H2AZ1, H2AC21, H2AB2, H2AB1, MACROH2A2, H2AJ, H2AC19, H2AC13, H2AC15, H2AC14, H2AC16, H2AC6, H2AC4, H2AC17, H2AC18, H2AC20, H2AB3, H2AC12, H2AC11, H2AC25, H2AZ2, MACROH2A1; budding yeast HTA2, HTA1, HTZ1
* histone H2B (H2B, K11252): human 102724334, H2BK1, H2BC26, H2BW1, H2BC1, H2BW2, H2BC5, H2BC3, H2BC18, H2BC12L, H2BC8, H2BC13, H2BC15, H2BC14, H2BC7, H2BC6, H2BC9, H2BC10, H2BC4, H2BC17, H2BC21, H2BC12, H2BC11; budding yeast HTB2, HTB1
* histone H3 (H3, K11253): human H3C14, H3-3A, H3-3B, H3C15, H3Y2, H3Y1, H3-5, H3-7, H3C13, H3-4, H3C1, H3C4, H3C3, H3C6, H3C11, H3C8, H3C12, H3C10, H3C2, H3C7; budding yeast HHT1, HHT2
* histone H4 (H4, K11254): human H4C16, H4C15, H4C9, H4C1, H4C4, H4C6, H4C12, H4C11, H4C3, H4C8, H4C2, H4C5, H4C13, H4C7, H4C14; budding yeast HHF1, HHF2

Compounds
* Hydrogen peroxide (C00027)
* Double-stranded DNA (C00434)
* Phosphatidylserine (C02737)

This pathway is Systemic lupus erythematosus.
KEGG reference pathway map05322
Class: Human Diseases > Immune disease

Systemic lupus erythematosus (SLE) is a prototypic autoimmune disease characterised by the production of IgG autoantibodies that are specific for self-antigens, such as DNA, nuclear proteins and certain cytoplasmic components, in association with a diverse array of clinical manifestations. The primary pathological findings in patients with SLE are those of inflammation, vasculitis, immune complex deposition, and vasculopathy. Immune complexes comprising autoantibody and self-antigen is deposited particulary in the renal glomeruli and mediate a systemic inflammatory response by activating complement or via Fc{gamma}R-mediated neutrophil and macrophage activation. Activation of complement (C5) leads to injury both through formation of the membrane attack complex (C5b-9) or by generation of the anaphylatoxin and cell activator C5a. Neutrophils and macrophages cause tissue injury by the release of oxidants and proteases.

Diseases
* Systemic lupus erythematosus (H00080)

Related pathways
* Cytokine-cytokine receptor interaction (map04060)
* Cell adhesion molecule (CAM) interaction (map04514)
* Complement and coagulation cascades (map04610)
* Antigen processing and presentation (map04612)
* JAK-STAT signaling pathway (map04630)
* T cell receptor signaling pathway (map04660)
* B cell receptor signaling pathway (map04662)
* Leukocyte transendothelial migration (map04670)

References
* Rahman A and Isenberg DA. Systemic lupus erythematosus. N Engl J Med 358:929-39 (2008) doi:10.1056/NEJMra071297
* Mok CC and Lau CS. Pathogenesis of systemic lupus erythematosus. J Clin Pathol 56:481-90 (2003) doi:10.1136/jcp.56.7.481
* Clatworthy MR and Smith KG. B cells in glomerulonephritis: focus on lupus nephritis. Semin Immunopathol 29:337-53 (2007) doi:10.1007/s00281-007-0092-1
* Couser WG. New insights into mechanisms of immune glomerular injury. West J Med 160:440-6 (1994) PMID:8048228
* Cook HT and Botto M. Mechanisms of Disease: the complement system and the pathogenesis of systemic lupus erythematosus. Nat Clin Pract Rheumatol 2:330-7 (2006) doi:10.1038/ncprheum0191
* Carroll MC. A protective role for innate immunity in systemic lupus erythematosus. Nat Rev Immunol 4:825-31 (2004) doi:10.1038/nri1456
* Sturfelt G and Truedsson L. Complement and its breakdown products in SLE. Rheumatology (Oxford) 44:1227-32 (2005) doi:10.1093/rheumatology/keh719
* Lu L et al. Major peptide autoepitopes for nucleosome-specific T cells of human lupus. J Clin Invest 104:345-55 (1999) doi:10.1172/JCI6801
* Zieve GW and Khusial PR. The anti-Sm immune response in autoimmunity and cell biology. Autoimmun Rev 2:235-40 (2003) doi:10.1016/S1568-9972(03)00018-1
* Scofield RH et al. Fine specificity of the autoimmune response to the Ro/SSA and La/SSB ribonucleoproteins. Arthritis Rheum 42:199-209 (1999) doi:10.1002/1529-0131(199902)42:2<199::AID-ANR1>3.0.CO;2-1
* Hoffman RW. T cells in the pathogenesis of systemic lupus erythematosus. Clin Immunol 113:4-13 (2004) doi:10.1016/j.clim.2004.05.001
* PubMed ids linked to this entry: 10025913, 10430616, 12835292, 12965173, 15380523, 15459673, 15972354, 16932712, 17943287, 18305268, 8048228
